Reaction: Pyridoxal + NAD+ <-> 4-Pyridoxolactone + NADH (SABIO-RK)

Microbacterium luteolum: pyridoxal 4-dehydrogenase (EC 1.1.1.107).
  Pyridoxal + NAD+ => 4-Pyridoxolactone + NADH; recombinant; pH 8, 30 °C; Km(NAD+) 5e-05 ± 4e-06 M, concentration(NAD+) 0.001 M, kcat/Km(Pyridoxal) 4600 M^-1 s^-1, Km(Pyridoxal) 0.013 ± 0.0025 M, kcat 59.2 ± 7.3 s^-1